A KEGG ortholog group

The ortholog described above: ribosome biogenesis protein BRX1
KEGG ortholog K14820
Symbol: BRX1, BRIX1

## Genes in model organisms
Homo sapiens (human): BRIX1
Mus musculus (house mouse): Brix1
Drosophila melanogaster (fruit fly): CG11583
Caenorhabditis elegans (nematode): K12H4.3
Saccharomyces cerevisiae (budding yeast): BRX1
Arabidopsis thaliana (thale cress): AT1G52930, AT3G15460
Rattus norvegicus (rat): Brix1
Schizosaccharomyces pombe (fission yeast): brx1
Oryza sativa japonica (Japanese rice): 4329832
